Pathway: galactose metabolism
Organism: Escherichia coli O127:H6 (strain E2348/69 / EPEC)

Class: Carbohydrate metabolism

Member: Galactokinase, gene galK (E2348C_0634), UniProt B7ULN0, EC 2.7.1.6
  alpha-D-galactose + ATP = alpha-D-galactose 1-phosphate + ADP + H(+) [RHEA:13553]
  Location: Cytoplasm
  Evidence for the pathway: by sequence model
